Possible Mus musculus genes, matched automatically to the figure's text: Foxk1, Mtor, 3f1

Caption: Schematic diagram. miR-16-5p suppresses cell proliferation and angiogenesis in colorectal cancer by blocking the PI3K/Akt/mTOR pathway through FOXK1.
Paper: microRNA-16-5p suppresses cell proliferation and angiogenesis in colorectal cancer by negatively regulating forkhead box K1 to block the PI3K/Akt/mTOR pathway. Xin Huang, et al. Eur J Histochem. 2022 Mar 24;66(2):3333. PMC9134092, F6
Pathway figure: microRNA-16-5p suppresses cell proliferation and angiogenesis in colorectal cancer by negatively regulating forkhead box K1 to block the PI3K/Akt/mTOR pathway
